Pathway figure: Complement system and complement regulatory proteins (CRegs)
Paper: The role of complement in ocular pathology. Nalini S. Bora, et al. Semin Immunopathol. 2008 Apr;30(2):85-95. PMC2315691, F1
Possible Homo sapiens genes, matched automatically to the figure's text: MASP1, CFB, C2, CR1, C5, CD59

Caption: Complement system and complement regulatory proteins (CRegs). The complement system can be activated through three pathways and complement activation triggers a sequence of biological reactions which result in the generation of effector molecules (e.g., C3a, C3b, C5a, MAC) with potent immunological activities. The classical pathway can be activated by antigen-antibody complexes or by substances such a C-reactive protein. C1, C2, C4, and C3 are the components of the classical pathway. Activation of the alternative pathway does not require the presence of an antibody; C3, factor B, factor D, and properdin are the components of the alternative pathway. Like the alternative pathway, the activation of the lectin pathway is also antibody independent and can be achieved by interaction of serum lectins (e.g., mannose-binding protein, MBL), with sugar residues present on the bacterial cell wall. All three pathways converge on a common reaction that results in the formation of an enzyme—C3 convertase. This enzyme cleaves C3 into C3a and C3b. C3b forms C5 convertase that ultimately leads to the formation of membrane attack complex (MAC). The complement cascade is regulated at different check points (shown with black blocks) by CRegs. The soluble CRegs are shown in white boxes and the membrane-bound CRegs are shown in gray boxes
